Transport systems of one family in the Transporter Classification Database (Putative transport proteins).

The P5 protein of 39 aas and 1 N-terminal TMS. It may be capable of forming an oligomeric channel in plant cell membranes, causing ER stress and inducing cell death (Qiao et al. 2018).
  Example: P5 of Lettuce infectious yellows virus
  Protein: AAF65756 - AAF65756.1 P5 - Lettuce infectious yellows virus - 1 TMS

P6 protein of 51 aas and 1 N-terminal TMS.
  Example: P6 of the Citrus tristeza virus
  Protein: ABB59454.1 - p6 - Citrus tristeza virus - 1 TMS

P6 protein of 56 aas and 1 N-terminal TMS.
  Example: P6 protein of the fig mild mottle-associated virus
  Protein: ACU57192.1 - p6 - Fig mild mottle-associated virus - 1 TMS

ER movement protein p6 (6 kDa protein) (or ORF2) of 54 aas and 1 N-terminal TMS. Cell-to-cell movement of beet yellows closterovirus requires four structural proteins and the 6-kDa protein (p6). Either virus infection or p6 overexpression results in association of p6 with the rough endoplasmic reticulum. The p6 protein has a hydrophilic, C-terminal domain that is localized on the cytoplasmic face of the ER. In the infected cells, p6 forms a disulfide bridge via a cysteine residue located near the protein's N terminus. Mutagenic analyses indicated that each of the p6 domains, as well as protein dimerization, is essential for p6 function in virus movement (Peremyslov et al. 2004).
  Example: P6 of beet yellows virus
  Protein: ORF2 (Q08542) - Movement protein p6 - Beet yellows virus (isolate Ukraine) (BYV) (Sugar beet yellows virus) - 1 TMS - Host rough endoplasmic reticulum membrane / Single-pass type III membrane protein

The P4 protein of 37 aas and 1 N-terminal TMS.
  Example: P4 protein of Cordyline virus 1
  Protein: YP_009506345.1 - p4 - Cordyline virus 1 - 1 TMS

4.2 kDa transmembrane protein of 35 aas and 1 N-terminal TMS.
  Example: Protein of Cordyline virus 2
  Protein: AFJ05047.1 - 4.2 kDa transmembrane protein - Cordyline virus 2 - 1 TMS

P5 protein of 44 aas and 1 N-terminal TMS.
  Example: P5 protein of the Blackberry vein banding-associated viru
  Protein: YP_008411012.1 - p5 - Blackberry vein banding-associated virus - 1 TMS

Three comoponent (triple gene block, TGB) TGBp1, 2 and 3, of 463 and 0 - 2 TMSs; 119 aas with 2 TMSs, N- and C-terminal, and 190 aas with 2 TMSs, N- and C-terminal, respectively, of potato mop-top virus (PMTV) (Cowan et al. 2002; Zamyatnin et al. 2004). This 3-component complex participates in the transport of viral RNA to the plasmodemata (Haupt et al. 2005). TGBp3 most probably contains signals of plasmodesmata targeting and is therefore involved in the targeting of TGBp2 and viral RNAs-TGBp1 (RNP complex), to plasmodesmata (Tilsner et al. 2010). TGBp2 can gate plasmodesmata and increase their size exclusion limit. TGBp2 and TGBp3 are necessary for the intracellular delivery of TGBp1-containing vRNPs to plasmodesmata (Shemyakina et al. 2011). Microtubule association is required for plasmodesmal targeting of TGBp1 (Shemyakina et al. 2011).
  Example: PGBp1, PGBp2 and PGBp3 of Potato mop-top virus (isolate Potato/Sweden/Sw) (PMTV)
  Proteins: Q9IV53 - Movement protein TGB2 - Potato mop-top virus (isolate Potato/Sweden/Sw) (PMTV) - 2 TMS; Q9IV54 - Movement protein TGB1 - Potato mop-top virus (isolate Potato/Sweden/Sw) (PMTV) - 1 TMS - Host cell junction; Q9IV52 - Movement protein TGB3 - Potato mop-top virus (isolate Potato/Sweden/Sw) (PMTV) - 2 TMS - Host cell junction

Name of this entry: The Lettuce Infectious Yellows Virus P5 (LIYV-P5) Family (TC 9.B.308).